TNXB gain-of-function mutation
KEGG variant 7148v2, Homo sapiens
Type: Gain of function
Gene: TNXB  tenascin-X isoform 3 precursor

[Variations]
mutations; OmimVar: 600985

[Networks]
Integrin signaling (nt06548)

[Diseases]
Vesicoureteral reflux (H01037)

[References]
Gbadegesin RA et al. TNXB mutations can cause vesicoureteral reflux. J Am Soc Nephrol 24:1313-22 (2013) doi:10.1681/ASN.2012121148
